Cadmium Chloride (part 2 of 2)
Sus scrofa, Comparative Toxicogenomics Database, MeSH D019256

- Acetylcysteine inhibits the reaction [Cadmium Chloride results in increased phosphorylation of MAPK8 protein] (PMID 17383151)
- Selenium inhibits the reaction [Cadmium Chloride results in increased phosphorylation of MAPK8 protein] (PMID 17383151)
- XBP1 affects the reaction [Cadmium Chloride results in increased phosphorylation of MAPK8 protein] (PMID 18086661)
- 1,2-bis(2-aminophenoxy)ethane N,N,N',N'-tetraacetic acid acetoxymethyl ester inhibits the reaction [Cadmium Chloride results in increased phosphorylation of MAPK9 protein] (PMID 10696784)
- Acetylcysteine inhibits the reaction [Cadmium Chloride results in increased phosphorylation of MAPK9 protein] (PMID 17383151)
- Selenium inhibits the reaction [Cadmium Chloride results in increased phosphorylation of MAPK9 protein] (PMID 17383151)
- [Cadmium Chloride results in increased abundance of Cadmium] which results in increased expression of MFF mRNA (PMID 33493553)
- [Cadmium Chloride results in increased abundance of Cadmium] which results in increased expression of MFF protein (PMID 33493553)
- [Cadmium Chloride results in increased abundance of Cadmium] which results in decreased expression of MFN1 mRNA (PMID 33493553, 33592257)
- [Cadmium Chloride results in increased abundance of Cadmium] which results in decreased expression of MFN1 protein (PMID 33493553)
- [Cadmium Chloride results in increased abundance of Cadmium] which results in decreased expression of MFN2 mRNA (PMID 33493553, 33592257)
- [Cadmium Chloride results in increased abundance of Cadmium] which results in decreased expression of MFN2 protein (PMID 33493553)
- [Cadmium Chloride results in increased abundance of Cadmium] which results in increased expression of MLKL mRNA (PMID 37806098)
- [Cadmium Chloride results in increased abundance of Cadmium] which results in increased expression of MLKL protein (PMID 37806098)
- [Cadmium Chloride results in increased abundance of Cadmium] which results in increased expression of MMP2 mRNA (PMID 34416349)
- [Cadmium Chloride results in increased abundance of Cadmium] which results in increased expression of MMP2 protein (PMID 34416349)
- [Cadmium Chloride results in increased abundance of Cadmium] which results in increased expression of MMP9 mRNA (PMID 34416349)
- [Cadmium Chloride results in increased abundance of Cadmium] which results in increased expression of MMP9 protein (PMID 34416349)
- [Cadmium Chloride results in increased abundance of Cadmium] which results in decreased expression of MRC1 mRNA (PMID 34416349)
- [Cadmium Chloride results in increased abundance of Cadmium] which results in increased expression of NDUFB8 mRNA (PMID 34416349)
- [Cadmium Chloride results in increased abundance of Cadmium] which results in decreased expression of NFE2 mRNA (PMID 33592257)
- [Cadmium Chloride results in increased abundance of Cadmium] which results in decreased expression of NFE2 protein (PMID 33592257)
- [Cadmium Chloride results in increased abundance of Cadmium] which results in increased expression of NFE2L2 mRNA (PMID 34416349)
- [Cadmium Chloride results in increased abundance of Cadmium] which results in increased expression of NFKB1 mRNA (PMID 33592257, 34416349)
- [Cadmium Chloride results in increased abundance of Cadmium] which results in increased expression of NFKBIA mRNA (PMID 33592257)
- [Cadmium Chloride results in increased abundance of Cadmium] which results in increased phosphorylation of and results in increased ubiquitination of NFKBIA protein (PMID 33592257)
- [Cadmium Chloride results in increased abundance of Cadmium] which results in increased expression of NLRP3 mRNA (PMID 33592257, 34416349)
- [Cadmium Chloride results in increased abundance of Cadmium] which results in increased expression of NLRP3 protein (PMID 33592257, 34416349)
- [Cadmium Chloride results in increased abundance of Cadmium] which results in increased expression of NOS2 mRNA (PMID 33592257, 34416349)
- [Cadmium Chloride results in increased abundance of Cadmium] which results in increased expression of NOS2 protein (PMID 33592257)
- [Cadmium Chloride results in increased abundance of Cadmium] which results in decreased expression of NQO1 mRNA (PMID 33493553)
- [Cadmium Chloride results in increased abundance of Cadmium] which results in increased expression of NQO1 mRNA (PMID 34416349)
- [Cadmium Chloride results in increased abundance of Cadmium] which results in decreased expression of NRF1 mRNA (PMID 33592257)
- [Cadmium Chloride results in increased abundance of Cadmium] which results in decreased expression of OPA1 mRNA (PMID 33592257)
- oxalomalic acid promotes the reaction [Cadmium Chloride results in increased cleavage of PARP1 protein] (PMID 16785314)
- [Cadmium Chloride results in increased abundance of Cadmium] which results in increased expression of PDK1 mRNA (PMID 34416349)
- [Cadmium Chloride results in increased abundance of Cadmium] which results in increased expression of PFKFB3 mRNA (PMID 34416349)
- [Cadmium Chloride results in increased abundance of Cadmium] which results in decreased expression of PIK3CG mRNA (PMID 33493553)
- [Cadmium Chloride results in increased abundance of Cadmium] which results in increased expression of PMAIP1 mRNA (PMID 33891997)
- [Cadmium Chloride results in increased abundance of Cadmium] which results in decreased expression of POMC protein (PMID 34416349)
- [Cadmium Chloride results in increased abundance of Cadmium] which results in increased expression of PPARA mRNA (PMID 34416349)
- [Cadmium Chloride results in increased abundance of Cadmium] which results in decreased expression of PPARGC1A mRNA (PMID 33592257)
- [Cadmium Chloride results in increased abundance of Cadmium] which results in decreased expression of PPARGC1A protein (PMID 33592257)
- [Cadmium Chloride results in increased abundance of Cadmium] which results in decreased expression of PRKAA1 mRNA (PMID 33592257)
- [Cadmium Chloride results in increased abundance of Cadmium] which results in increased expression of PRKAA1 mRNA (PMID 34416349)
- [Cadmium Chloride results in increased abundance of Cadmium] which results in increased expression of PRKAA2 mRNA (PMID 34416349)
- [Cadmium Chloride results in increased abundance of Cadmium] which results in increased expression of PRKAB1 mRNA (PMID 34416349)
- [Cadmium Chloride results in increased abundance of Cadmium] which results in increased expression of PRKAG1 mRNA (PMID 34416349)
- [Cadmium Chloride results in increased abundance of Cadmium] which results in increased expression of PRKAG3 mRNA (PMID 34416349)
- [Cadmium Chloride results in increased abundance of Cadmium] which results in increased expression of PTGS2 mRNA (PMID 33592257)
- [Cadmium Chloride results in increased abundance of Cadmium] which results in increased expression of PTGS2 protein (PMID 33592257, 37806098)
- [Cadmium Chloride results in increased abundance of Cadmium] which results in increased phosphorylation of RELA protein (PMID 34416349)
- [Cadmium Chloride results in increased abundance of Cadmium] which results in increased expression of RIPK3 mRNA (PMID 37806098)
- [Cadmium Chloride results in increased abundance of Cadmium] which results in increased expression of RIPK3 protein (PMID 37806098)
- [Cadmium Chloride results in increased abundance of Cadmium] which results in increased expression of SDHB mRNA (PMID 34416349)
- [Cadmium Chloride results in increased abundance of Cadmium] which results in increased expression of SERPINE1 mRNA (PMID 34416349)
- [Cadmium Chloride results in increased abundance of Cadmium] which results in increased expression of SERPINE1 protein (PMID 34416349)
- [Cadmium Chloride results in increased abundance of Cadmium] which results in increased expression of SMAD2 mRNA (PMID 34416349)
- [Cadmium Chloride results in increased abundance of Cadmium] which results in decreased expression of SOD1 mRNA (PMID 33493553)
- [Cadmium Chloride results in increased abundance of Cadmium] which results in increased expression of SOD1 mRNA (PMID 34416349)
- [Cadmium Chloride results in increased abundance of Cadmium] which results in decreased expression of SOD2 mRNA (PMID 33493553)
- [Cadmium Chloride results in increased abundance of Cadmium] which results in increased expression of SOD2 mRNA (PMID 34416349)
- SOD2 inhibits the reaction [Cadmium Chloride results in increased splicing of XBP1 mRNA] (PMID 18086661)
- SOD2 results in decreased susceptibility to Cadmium Chloride (PMID 18086661)
- [Cadmium Chloride results in increased abundance of Cadmium] which results in decreased expression of TFAM mRNA (PMID 33592257)
- [Cadmium Chloride results in increased abundance of Cadmium] which results in increased expression of TGFB1 mRNA (PMID 34416349)
- [Cadmium Chloride results in increased abundance of Cadmium] which results in increased expression of TGFB1 protein (PMID 34416349)
- Cadmium Chloride results in increased expression of and results in increased cleavage of TGFB1 protein (PMID 33626375)
- [Cadmium Chloride results in increased abundance of Cadmium] which results in increased expression of TIMP1 mRNA (PMID 34416349)
- [Cadmium Chloride results in increased abundance of Cadmium] which results in increased expression of TIMP1 protein (PMID 34416349)
- [Cadmium Chloride results in increased abundance of Cadmium] which results in decreased expression of TIMP2 mRNA (PMID 34416349)
- [Cadmium Chloride results in increased abundance of Cadmium] which results in decreased expression of TIMP2 protein (PMID 34416349)
- [Cadmium Chloride results in increased abundance of Cadmium] which results in increased expression of TLR4 mRNA (PMID 34416349)
- [Cadmium Chloride results in increased abundance of Cadmium] which results in increased expression of TLR4 protein (PMID 34416349)
- [Cadmium Chloride results in increased abundance of Cadmium] which results in increased expression of TNF mRNA (PMID 33891997, 34416349)
- [Cadmium Chloride results in increased abundance of Cadmium] which results in increased expression of TNF protein (PMID 37806098)
- [Cadmium Chloride results in increased abundance of Cadmium] which results in increased expression of TNFRSF1A mRNA (PMID 33592257)
- [Cadmium Chloride results in increased abundance of Cadmium] which results in increased expression of TRAF2 mRNA (PMID 33891997)
- [Cadmium Chloride results in increased abundance of Cadmium] which results in increased expression of TRAF2 protein (PMID 33891997)
- [Cadmium Chloride results in increased abundance of Cadmium] which results in increased expression of TRAF6 mRNA (PMID 33592257)
- [Cadmium Chloride results in increased abundance of Cadmium] which results in decreased expression of TWNK mRNA (PMID 33592257)
- [Cadmium Chloride results in increased abundance of Cadmium] which results in increased expression of UQCRQ mRNA (PMID 34416349)
- [Cadmium Chloride results in increased abundance of Cadmium] which results in increased expression of VDR protein (PMID 37806098)
- [Cadmium Chloride results in increased abundance of Cadmium] which results in increased expression of XBP1 mRNA alternative form (PMID 33891997)

Effects on cell and tissue processes:
- Cadmium Chloride inhibits the reaction [Sodium Selenite inhibits the reaction [MIR125A mRNA mutant form results in increased apoptotic process]], in Kidney, Epithelial Cells, Cell Line (PMID 26607349)
- Cadmium Chloride promotes the reaction [MIR125A mRNA mutant form results in increased apoptotic process], in Kidney, Epithelial Cells, Cell Line (PMID 26607349)
- [Cadmium Chloride results in increased abundance of Cadmium] which results in increased apoptotic process, in Mesentery, Lymph Nodes (PMID 33493553)
- [Cadmium Chloride results in increased abundance of Cadmium] which results in increased apoptotic process, in Groin, Lymph Nodes (PMID 33493553)
- [Cadmium Chloride results in increased abundance of Cadmium] which results in increased apoptotic process, in Pancreas (PMID 33891997)
- Cadmium Chloride results in increased apoptotic process, in Kidney, Epithelial Cells, Cell Line (PMID 26607349, 7564105)
- Cadmium Chloride results in increased apoptotic process, in Granulosa Cells, Cell Line (PMID 23575899)
- MIR125A mRNA inhibits the reaction [Cadmium Chloride results in increased apoptotic process], in Kidney, Epithelial Cells, Cell Line (PMID 26607349)
- parthenolide promotes the reaction [Cadmium Chloride results in increased apoptotic process], in Granulosa Cells, Cell Line (PMID 23575899)
- Sodium Selenite inhibits the reaction [Cadmium Chloride results in increased apoptotic process], in Kidney, Epithelial Cells, Cell Line (PMID 26607349)
- Cadmium Chloride results in decreased cell population proliferation, in Kidney, Epithelial Cells, Cell Line (PMID 7564105)
- [Cadmium Chloride results in increased abundance of Cadmium] which results in increased cell population proliferation, in Pancreas, Th1 Cells (PMID 33891997)
- [Cadmium Chloride results in increased abundance of Cadmium] which results in increased collagen fibril organization, in Adrenal Glands (PMID 34416349)
- [Cadmium Chloride results in increased abundance of Cadmium] which affects cortisol metabolic process, in Serum (PMID 34416349)
- [[Cadmium Chloride results in increased abundance of Cadmium] which affects cortisol metabolic process] which results in decreased abundance of Hydrocortisone, in Serum (PMID 34416349)
- [Cadmium Chloride results in increased abundance of Cadmium] which affects glutathione metabolic process, in Mesentery, Lymph Nodes (PMID 33493553)
- [Cadmium Chloride results in increased abundance of Cadmium] which affects glutathione metabolic process, in Groin, Lymph Nodes (PMID 33493553)
- [Cadmium Chloride results in increased abundance of Cadmium] which affects glutathione metabolic process, in Submandibular Gland, Lymph Nodes (PMID 33493553)
- [[Cadmium Chloride results in increased abundance of Cadmium] which affects glutathione metabolic process] which results in decreased abundance of Glutathione, in Mesentery, Lymph Nodes (PMID 33493553)
- [[Cadmium Chloride results in increased abundance of Cadmium] which affects glutathione metabolic process] which results in decreased abundance of Glutathione, in Groin, Lymph Nodes (PMID 33493553)
- [[Cadmium Chloride results in increased abundance of Cadmium] which affects glutathione metabolic process] which results in decreased abundance of Glutathione, in Submandibular Gland, Lymph Nodes (PMID 33493553)
- Cadmium Chloride results in decreased glutathione peroxidase activity, in Liver (PMID 23904328)
- Cadmium Chloride results in decreased glutathione peroxidase activity, in Serum (PMID 23904328)
- [Cadmium Chloride results in increased abundance of Cadmium] which results in decreased glutathione peroxidase activity, in Mesentery, Lymph Nodes (PMID 33493553)
- [Cadmium Chloride results in increased abundance of Cadmium] which results in decreased glutathione peroxidase activity, in Groin, Lymph Nodes (PMID 33493553)
- [Cadmium Chloride results in increased abundance of Cadmium] which results in decreased glutathione peroxidase activity, in Submandibular Gland, Lymph Nodes (PMID 33493553)
- Cadmium Chloride results in decreased glutathione transferase activity, in Liver (PMID 23904328)
- Cadmium Chloride results in decreased glutathione transferase activity, in Serum (PMID 23904328)
- [Cadmium Chloride results in increased abundance of Cadmium] which affects hydrogen peroxide metabolic process, in Mesentery, Lymph Nodes (PMID 33493553)
- [Cadmium Chloride results in increased abundance of Cadmium] which affects hydrogen peroxide metabolic process, in Groin, Lymph Nodes (PMID 33493553)
- [Cadmium Chloride results in increased abundance of Cadmium] which affects hydrogen peroxide metabolic process, in Submandibular Gland, Lymph Nodes (PMID 33493553)
- [Cadmium Chloride results in increased abundance of Cadmium] which affects hydrogen peroxide metabolic process, in Adrenal Glands (PMID 34416349)
- [[Cadmium Chloride results in increased abundance of Cadmium] which affects hydrogen peroxide metabolic process] which results in increased abundance of Hydrogen Peroxide, in Mesentery, Lymph Nodes (PMID 33493553)
- [[Cadmium Chloride results in increased abundance of Cadmium] which affects hydrogen peroxide metabolic process] which results in increased abundance of Hydrogen Peroxide, in Groin, Lymph Nodes (PMID 33493553)
- [[Cadmium Chloride results in increased abundance of Cadmium] which affects hydrogen peroxide metabolic process] which results in increased abundance of Hydrogen Peroxide, in Submandibular Gland, Lymph Nodes (PMID 33493553)
- [[Cadmium Chloride results in increased abundance of Cadmium] which affects hydrogen peroxide metabolic process] which results in increased abundance of Hydrogen Peroxide, in Adrenal Glands (PMID 34416349)
- [Cadmium Chloride results in increased abundance of Cadmium] which results in increased inflammatory response, in Brain (PMID 33592257)
- [Cadmium Chloride results in increased abundance of Cadmium] which results in increased inflammatory response, in Adrenal Glands (PMID 34416349)
- [[Cadmium Chloride results in increased abundance of Cadmium] which results in increased inflammatory response] which results in increased neutrophil migration, in Adrenal Glands (PMID 34416349)
- [Cadmium Chloride results in increased abundance of Cadmium] which results in increased leukocyte migration involved in inflammatory response, in Lymph Nodes (PMID 37806098)
- [Cadmium Chloride results in increased abundance of Cadmium] which affects lipid catabolic process, in Mesentery, Lymph Nodes (PMID 33493553)
- [Cadmium Chloride results in increased abundance of Cadmium] which affects lipid catabolic process, in Groin, Lymph Nodes (PMID 33493553)
- [Cadmium Chloride results in increased abundance of Cadmium] which affects lipid catabolic process, in Submandibular Gland, Lymph Nodes (PMID 33493553)
- [Cadmium Chloride results in increased abundance of Cadmium] which affects lipid catabolic process, in Adrenal Glands (PMID 34416349)
- [[Cadmium Chloride results in increased abundance of Cadmium] which affects lipid catabolic process] which results in increased abundance of Lipid Peroxides, in Adrenal Glands (PMID 34416349)
- [[Cadmium Chloride results in increased abundance of Cadmium] which affects lipid catabolic process] which results in increased abundance of Malondialdehyde, in Mesentery, Lymph Nodes (PMID 33493553)
- [[Cadmium Chloride results in increased abundance of Cadmium] which affects lipid catabolic process] which results in increased abundance of Malondialdehyde, in Groin, Lymph Nodes (PMID 33493553)
- [[Cadmium Chloride results in increased abundance of Cadmium] which affects lipid catabolic process] which results in increased abundance of Malondialdehyde, in Submandibular Gland, Lymph Nodes (PMID 33493553)
- [[Cadmium Chloride results in increased abundance of Cadmium] which affects lipid catabolic process] which results in increased abundance of Malondialdehyde, in Adrenal Glands (PMID 34416349)
- Cadmium Chloride affects lipoxin A4 metabolic process, in Myocardium (PMID 33626375)
- [Cadmium Chloride affects lipoxin A4 metabolic process] which results in increased abundance of lipoxin A4, in Myocardium (PMID 33626375)
- [Cadmium Chloride results in increased abundance of Cadmium] which results in increased macrophage activation, in Macrophages (PMID 34416349)
- [[Cadmium Chloride results in increased abundance of Cadmium] which results in increased macrophage activation] which results in increased expression of FCGR3A protein, in Macrophages (PMID 34416349)
- Cadmium Chloride results in decreased microtubule polymerization, in Brain (PMID 24239783)
- [Cadmium Chloride results in increased abundance of Cadmium] which results in increased necrotic cell death, in Lymph Nodes (PMID 37806098)
- Cadmium Chloride results in increased necrotic cell death, in Myocardium (PMID 33626375)
- [Cadmium Chloride results in increased abundance of Cadmium] which results in increased pyroptosis, in Brain (PMID 33592257)
- Cadmium Chloride results in increased reactive oxygen species metabolic process, in Granulosa Cells, Cell Line (PMID 23575899)
- Cadmium Chloride results in decreased superoxide dismutase activity, in Liver (PMID 23904328)
- Cadmium Chloride results in decreased superoxide dismutase activity, in Serum (PMID 23904328)
- [Cadmium Chloride results in increased abundance of Cadmium] which results in decreased superoxide dismutase activity, in Mesentery, Lymph Nodes (PMID 33493553)
- [Cadmium Chloride results in increased abundance of Cadmium] which results in decreased superoxide dismutase activity, in Groin, Lymph Nodes (PMID 33493553)
- [Cadmium Chloride results in increased abundance of Cadmium] which results in decreased superoxide dismutase activity, in Submandibular Gland, Lymph Nodes (PMID 33493553)
